Text mining of the figure suggests these Homo sapiens genes: XIST, TLR4, MAPK14, IL1B, NKAP, TRAF6, MIAT, MIR147A, MINCR
Text mining of the figure suggests these Mus musculus genes: Xist, Stat3, Jak2, Tlr4, Mapk14, Nkap, Traf6, Miat

Caption: Mechanism of lncRNAs in lung inflammatory injury. Knockdown of lncRNA XIST regulates the JAK/STAT3 and NF-κB signaling pathways by targeting miR-370-3p/TLR4, thereby inhibiting acute pneumonia. Knockdown of lncRNA XIST alleviates acute lung injury by regulating the miR-132-3p/MAPK14 pathway. Downregulation of lncRNA MINCR regulates the TRAF6 expression levels by targeting miR-146b-5p, thereby inhibiting NF-κB activation and attenuating ALI. Low expression of lncRNA MIAT inhibits the activation of NF-κB pathway by targeting miR-147a/NKAP axis, thereby alleviating the damage of pneumonia.
Paper: Role of Long Noncoding RNAs in the Regulation of Cellular Immune Response and Inflammatory Diseases. Fen Feng, et al. Cells. 2022 Nov;11(22):3642. PMC9688074, F6
Pathway figure: Long Noncoding RNAs in the Regulation of Cellular Immune Response and Inflammatory Diseases
